Equation: 4-phospho-D-erythronate + NAD(+) = dihydroxyacetone phosphate + CO2 + NADH
Participants:
- 4-phospho-D-erythronate [4-O-phosphonato-D-erythronate(3−)]: CHEBI:58766; formula C4H6O8P, charge -3; SMILES O=C([O-])[C@H](O)[C@H](O)COP(=O)([O-])[O-]
- NAD(+) [NAD(1−)]: CHEBI:57540; formula C21H26N7O14P2, charge -1; SMILES NC(=O)c1ccc[n+]([C@@H]2O[C@H](COP(=O)([O-])OP(=O)([O-])OC[C@H]3O[C@@H](n4cnc5c(N)ncnc54)[C@H](O)[C@@H]3O)[C@@H](O)[C@H]2O)c1
- dihydroxyacetone phosphate [glycerone phosphate(2−)]: CHEBI:57642; formula C3H5O6P, charge -2; SMILES O=C(CO)COP(=O)([O-])[O-]
- CO2 [carbon dioxide]: CHEBI:16526; formula CO2, charge 0; SMILES O=C=O
- NADH [NADH(2−)]: CHEBI:57945; formula C21H27N7O14P2, charge -2; SMILES NC(=O)C1=CN([C@@H]2O[C@H](COP(=O)([O-])OP(=O)([O-])OC[C@H]3O[C@@H](n4cnc5c(N)ncnc54)[C@H](O)[C@@H]3O)[C@@H](O)[C@H]2O)C=CC1
Reaction SMILES (left to right): O=C([O-])[C@H](O)[C@H](O)COP(=O)([O-])[O-].NC(=O)C1=CC=C[N+]([C@@H]2O[C@H](COP(=O)([O-])OP(=O)([O-])OC[C@H]3O[C@@H](N4C=NC5=C4N=CN=C5N)[C@H](O)[C@@H]3O)[C@@H](O)[C@H]2O)=C1>>O=C(CO)COP(=O)([O-])[O-].O=C=O.NC(=O)C1=CN([C@@H]2O[C@H](COP(=O)([O-])OP(=O)([O-])OC[C@H]3O[C@@H](N4C=NC5=C4N=CN=C5N)[C@H](O)[C@@H]3O)[C@@H](O)[C@H]2O)C=CC1
Status: approved, chemically balanced.

Enzymes curated in Swiss-Prot (1 proteins, 1 organisms):
- Heliobacterium modesticaldum (strain ATCC 51547 / Ice1): pdxA2 (B0TBI8; experimental; PMID:27402745)

Literature: PMID:27402745

Enzyme classification: EC 1.1.1.409, 4-phospho-D-erythronate 3-dehydrogenase
Cross-references: MetaCyc RXN-18601; KEGG R11726
Comment: Multi-step reaction: RHEA:52412 and RHEA:52416
Rhea entry RHEA:52408.
